Pathway: adenosylcobalamin biosynthesis
Organism: Neisseria meningitidis serogroup A / serotype 4A (strain DSM 15465 / Z2491)

Class: Cofactor biosynthesis

Sub-pathway: precorrin-2 from uroporphyrinogen III
Step 1 of 1: Siroheme synthase, gene cysG (NMA1367), UniProt P57001, EC 2.1.1.107, 1.3.1.76, 4.99.1.4
  uroporphyrinogen III + 2 S-adenosyl-L-methionine = precorrin-2 + 2 S-adenosyl-L-homocysteine + H(+) [RHEA:32459]
  precorrin-2 + NAD(+) = sirohydrochlorin + NADH + 2 H(+) [RHEA:15613]
  siroheme + 2 H(+) = sirohydrochlorin + Fe(2+) [RHEA:24360]
  Function: Multifunctional enzyme that catalyzes the SAM-dependent methylations of uroporphyrinogen III at position C-2 and C-7 to form precorrin-2 via precorrin-1. Then it catalyzes the NAD-dependent ring dehydrogenation of precorrin-2 to yield sirohydrochlorin. Finally, it catalyzes the ferrochelation of sirohydrochlorin to yield siroheme.
  Evidence for the pathway: by sequence model

Sub-pathway: sirohydrochlorin from precorrin-2
Step 1 of 1: Siroheme synthase, gene cysG (NMA1367), UniProt P57001, EC 2.1.1.107, 1.3.1.76, 4.99.1.4
  uroporphyrinogen III + 2 S-adenosyl-L-methionine = precorrin-2 + 2 S-adenosyl-L-homocysteine + H(+) [RHEA:32459]
  precorrin-2 + NAD(+) = sirohydrochlorin + NADH + 2 H(+) [RHEA:15613]
  siroheme + 2 H(+) = sirohydrochlorin + Fe(2+) [RHEA:24360]
  Evidence for the pathway: by sequence model
